Organism: Agrobacterium fabrum (strain C58 / ATCC 33970) (Agrobacterium tumefaciens (strain C58))

Sub-pathway: CMP-3-deoxy-D-manno-octulosonate from 3-deoxy-D-manno-octulosonate and CTP
Step 1 of 1: 3-deoxy-manno-octulosonate cytidylyltransferase, gene kdsB (Atu0100), UniProt A9CKP8, EC 2.7.7.38
  3-deoxy-alpha-D-manno-oct-2-ulosonate + CTP = CMP-3-deoxy-beta-D-manno-octulosonate + diphosphate [RHEA:23448]
  Location: Cytoplasm
  Evidence for the pathway: by sequence model

Pathway: CMP-3-deoxy-D-manno-octulosonate biosynthesis (nucleotide-sugar biosynthesis) in Agrobacterium fabrum (strain C58 / ATCC 33970) (Agrobacterium tumefaciens (strain C58)).
